2-methyl-c-5-(4-(5-methyl-2-(4-methylphenyl)-4-oxazolyl)butyl)-1,3-dioxane-r-2-carboxylic acid
Homo sapiens, Comparative Toxicogenomics Database, MeSH C487401

2-methyl-c-5-(4-(5-methyl-2-(4-methylphenyl)-4-oxazolyl)butyl)-1,3-dioxane-r-2-carboxylic acid results in increased activity of protein:
- PPARD, PPARG (PMID 14982965)

Interactions in context:
- 2-methyl-c-5-(4-(5-methyl-2-(4-methylphenyl)-4-oxazolyl)butyl)-1,3-dioxane-r-2-carboxylic acid binds to and results in increased activity of PPARA protein (PMID 14982965)
